Pathway figure: Unraveling Muscle Impairment Associated With COVID-19 and the Role of 3D Culture in Its Investigation
Paper: Unraveling Muscle Impairment Associated With COVID-19 and the Role of 3D Culture in Its Investigation. Maria Luiza G. A. Seixas, et al. Front Nutr. 2022;9:825629. PMC8867096, F2
Text mining of the figure suggests these Homo sapiens genes: ACE2, IGF1, CRP

Caption: COVID-19 associated sarcopenia mechanisms. SARS-CoV-2 infection activates a series of mechanisms responsible for increasing the risk of sarcopenia development. COVID-19 induces ACE2 downregulation and hinders the ACE2 protective effect, predisposing skeletal muscle to sarcopenia. The inflammatory response in response to infection, mainly characterized by the production of IL-1, IL-6, IFN-γ, TNF-α, IL-12, IFN-α, CRP, and Ferritin, prompts muscle catabolism, reducing muscle protein synthesis and increasing its susceptibility to damage and death. Bedrest and physical inactivity in the context of patients with COVID-19 not only increases several inflammatory biomarkers (such as TNF-α, CRP, and IL-6) but also reduces muscle quantity, strength, anaerobic performance, and protein synthesis. Additionally, the inactivity state impairs glycemic control, which also contributes to a decrease in muscle protein synthesis and damages neuromuscular junctions. Interstitial pneumonia secondary to COVID-19 commonly triggers a state of hypoxia, which accounts for (1) a decrease in phosphorylation of p70S6K1 and 4E-BP1, (2) a switch from the IGF-1/Akt to IGF-1/ERK signaling pathway, (3) an increase in myostatin levels and (4) an inhibition of mTOR. The decrease in phosphorylation of p70S6K1 and 4E-BP1 suppresses protein synthesis. The switch from the IGF-1/Akt to IGF-1/ERK signaling pathway impairs myoblast differentiation. Elevated levels of myostatin activate catabolism and negatively regulate muscle growth. Inhibition of mTOR activity hampers the regulation of cell growth and proliferation, which augments the risk of damage within the skeletal muscle. Hypoxia, thus, makes the musculoskeletal system susceptible to sarcopenia. Created with adobe.com/illustrator.
